microRNA: hsa-miR-4703-5p
Species: Homo sapiens
Database: miRTarBase
Content: experimentally tested microRNA to target interactions; genes are those of the organism named

Weak evidence from HITS-CLIP, PMID 21572407 (1):
GPR50

Weak evidence from HITS-CLIP, PMID 23313552 (4):
ACBD5, BAHD1, MGLL, NRIP1

Weak evidence from HITS-CLIP, PMID 23824327 (5):
ABLIM1, ACSBG1, ESD, GAN, RBBP4

Weak evidence from HITS-CLIP, PMID 24906430 (2):
VSNL1, KCNIP3

Weak evidence from HITS-CLIP, PMID 27418678 (1):
- ACTC1 (actin alpha cardiac muscle 1)

Weak evidence from HITS-CLIP, PMID 28735896 (1):
ETV3

Weak evidence from PAR-CLIP, PMID 20371350 (10):
- BAG4 (BAG cochaperone 4)
- BMI1 (BMI1 proto-oncogene, polycomb ring finger)
- COMMD3-BMI1 (COMMD3-BMI1 readthrough)
- DEPDC1B (DEP domain containing 1B)
- FOXJ3 (forkhead box J3)
- RPL7L1 (ribosomal protein L7 like 1)
- SDCBP (syndecan binding protein)
- SERBP1 (SERPINE1 mRNA binding protein 1)
- SNTB2 (syntrophin beta 2)
- SNX18 (sorting nexin 18)

Weak evidence from PAR-CLIP, PMID 21572407 (17):
- CNKSR3 (CNKSR family member 3)
- CYP26B1 (cytochrome P450 family 26 subfamily B member 1)
- EPM2AIP1 (EPM2A interacting protein 1)
- HOXA10 (homeobox A10)
- LCLAT1 (lysocardiolipin acyltransferase 1)
- MPRIP (myosin phosphatase Rho interacting protein)
- NUMB (NUMB endocytic adaptor protein)
- PDZD8 (PDZ domain containing 8)
- SCD (stearoyl-CoA desaturase)
- SETD5 (SET domain containing 5)
- SLBP (stem-loop histone mRNA binding protein)
- SLC5A3 (solute carrier family 5 member 3)
- SNX5 (sorting nexin 5)
- TBPL1 (TATA-box binding protein like 1)
- UBE2B (ubiquitin conjugating enzyme E2 B)
- VKORC1L1 (vitamin K epoxide reductase complex subunit 1L1)
- YAF2 (YY1 associated factor 2)

Weak evidence from PAR-CLIP, PMID 22012620 (4):
- TGIF1 (TGFB induced factor homeobox 1)
- AGO2 (argonaute RISC catalytic component 2)
- TNRC6A (trinucleotide repeat containing adaptor 6A)
- PTAR1 (protein prenyltransferase alpha subunit repeat containing 1)

Weak evidence from PAR-CLIP, PMID 22100165 (1):
- ITM2A (integral membrane protein 2A)

Weak evidence from PAR-CLIP, PMID 23446348 (11):
ATG12, EN2, FLCN, GRPEL2, IER3, IL6ST, INTU, PER1, PRR14L, SETBP1, TMEM100

Weak evidence from PAR-CLIP, PMID 23592263 (12):
- RAB14 (RAB14, member RAS oncogene family)
- RGMB (repulsive guidance molecule BMP co-receptor b)
- TRIP4 (thyroid hormone receptor interactor 4)
- FIGN (fidgetin, microtubule severing factor)
- ATP6V0B (ATPase H+ transporting V0 subunit b)
- ARL6IP1 (ARL6 interacting reticulophagy regulator 1)
- CPEB2 (cytoplasmic polyadenylation element binding protein 2)
- C5orf24 (chromosome 5 open reading frame 24)
- EOGT (EGF domain specific O-linked N-acetylglucosamine transferase)
- SHOC2 (SHOC2 leucine rich repeat scaffold protein)
- RBM12 (RNA binding motif protein 12)
- ARAP2 (ArfGAP with RhoGAP domain, ankyrin repeat and PH domain 2)

Weak evidence from PAR-CLIP, PMID 24398324 (6):
PRICKLE2, RBBP6, PFN1, E2F7, TSLIG3A, CEP55

Weak evidence from PAR-CLIP, PMID 26701625 (3):
- C22orf39 (chromosome 22 open reading frame 39)
- SBNO1 (strawberry notch homolog 1)
- SESN1 (sestrin 1)

Weak evidence from PAR-CLIP, PMID 27292025 (3):
FDX1 RHNO1 ATP6V1E1
